CDH5: innate immunity interactions
Curated in InnateDB. Organism: Homo sapiens.

CDH5 interacts with EGR1 (physical association; CDH5 dna). chromatin immunoprecipitation assay, melanoma cell line, PMID 18988806
CDH5 interacts with SNAI1 (physical association; CDH5 dna). chromatin immunoprecipitation assay, trophoblast cell line, PMID 24106276
CDH5 interacts with SRC (physical association). coimmunoprecipitation, endothelial cell, umbilical vein endothelial cell line, PMID 22648953
Complex of 3 interactors (physical association). anti bait coimmunoprecipitation, endothelial cell, PMID 17057644
PIP5K1C physically interacts with CDH5 (physical interaction). coimmunoprecipitation, kidney cell line, PMID 17261850